# mozavaptan
Type: synthetic organic

Targets:
1. V1A receptor [AVPR1A] (antagonist; pKi 6.8-7.1; human; PMID 9884074, 9322919, 9864265)
2. V1A receptor [Avpr1a] (antagonist; pKi 6.3; rat; PMID 9864265)
3. V1B receptor [AVPR1B] (antagonist; pKi 4.8; human; PMID 9322919)
4. V2 receptor [Avpr2] (antagonist, inverse agonist; pKi 7.4-8.2; rat; PMID 9864265, 9792651)
5. V2 receptor [AVPR2] (antagonist, inverse agonist, selective; pKi 7.4-8.1; human; PMID 9884074, 9322919, 9864265, 11012895, 9792651)